Rifamycin B (cpd01271) in ModelSEED biochemistry

formula C39H47NO14, charge -2, mass 753.0; SMILES CO[C@H]1/C=C/O[C@@]2(C)Oc3c(C)c([O-])c4c(O)c(cc(OCC(=O)[O-])c4c3C2=O)NC(=O)/C(C)=C\C=C\[C@H](C)[C@H](O)[C@@H](C)[C@@H](O)[C@@H](C)[C@H](OC(C)=O)[C@@H]1C; InChIKey SQTCRTQCPJICLD-KTQDUKAHSA-L

Synonyms: 4-O-(carboxymethyl)rifamycin; rifamycin B dianion; rifamycin-B; {[(2S,12Z,14E,16S,17S,18R,19R,20R,21S,22R,23S,24E)-21-acetoxy-6,17,19-trihydroxy-23-methoxy-2,4,12,16,18,20,22-heptamethyl-5-oxido-1,11-dioxo-1,2-dihydro-2,7-(epoxypentadeca[1,11,13]trienoimino)naphtho[2,1-b]furan-9-yl]oxy}acetate

KEGG C01848; MetaCyc RIFAMYCIN-B; ChEBI 58306

Formed in:
- Rifamycin => Rifamycin B (rxn04452)
- H2O [inside] + ATP [inside] + Rifamycin B [inside] => ADP [inside] + Phosphate [inside] + H+ [inside] + Rifamycin B [outside] (rxn18890, EC 3.6.3.44)
Consumed in:
- O2 + 2 H+ + Rifamycin B => H2O2 + Rifamycin O (rxn02653, EC 1.10.3.6)
- NADP + H+ + Rifamycin B <=> NADPH + Rifamycin O (rxn59382)